Biotin biosynthesis in Francisella tularensis subsp. novicida (strain ATCC 15482 / CCUG 33449 / U112)

Class: Cofactor biosynthesis

Sub-pathway: biotin from 7,8-diaminononanoate
Step 1 of 2: ATP-dependent dethiobiotin synthetase BioD, gene bioD (FTN_0812), UniProt A0Q635, EC 6.3.3.3
  (7R,8S)-7,8-diammoniononanoate + CO2 + ATP = (4R,5S)-dethiobiotin + ADP + phosphate + 3 H(+) [RHEA:15805]
  Cofactors: Mg(2+)
  Location: Cytoplasm
  Function: Catalyzes a mechanistically unusual reaction, the ATP-dependent insertion of CO2 between the N7 and N8 nitrogen atoms of 7,8-diaminopelargonic acid (DAPA, also called 7,8-diammoniononanoate) to form a ureido ring.
  Evidence for the pathway: by sequence model
Step 2 of 2: Biotin synthase, gene bioB (FTN_0815), UniProt A0Q638, EC 2.8.1.6
  (4R,5S)-dethiobiotin + (sulfur carrier)-SH + 2 reduced [2Fe-2S]-[ferredoxin] + 2 S-adenosyl-L-methionine = (sulfur carrier)-H + biotin + 2 5'-deoxyadenosine + 2 L-methionine + 2 oxidized [2Fe-2S]-[ferredoxin] [RHEA:22060]
  Cofactors: [4Fe-4S] cluster, [2Fe-2S] cluster
  Function: Catalyzes the conversion of dethiobiotin (DTB) to biotin by the insertion of a sulfur atom into dethiobiotin via a radical-based mechanism.
  Evidence for the pathway: by sequence model
